Transcriptional regulation involved in activating salt stress-responsive genes in rice
Advances in Sensing, Response and Regulation Mechanism of Salt Tolerance in Rice. Kimberly S. Ponce, et al. Int J Mol Sci. 2021 Mar;22(5):2254. PMC7956267, F2

Transcriptional regulation involved in activating salt stress-responsive genes in rice. The transcriptional regulation occurs via abscisic acid (ABA)-dependent and -independent pathway, whereby transcription factors (TFs) bind with their corresponding cis-regulatory element. The APETALA2/ethylene responsive factor (AP2/ERF) and NAC (NAM, ATAF, and CUC) TFs operate in an ABA-independent pathway. NAC TFs regulate other TFs, such as dehydration responsive element-binding (DREB), myeloblastosis (MYB), and basic leucine-zipper (bZIP). The MYB, bZIP, zinc finger (ZF), basic-helix-loop-helix (bHLH), DREB, and other TFs are involved in the ABA-dependent pathway.

Possible Homo sapiens genes, matched automatically to the figure's text: ERF, MYB, CTCF
